MNXR199803: reaction in the MetaNetX namespace

Reaction: malonyl-CoA + (12S)-12-methyl-5,7,11,13,17-pentahydroxynonadec-2,8-dienoyl-[SpnE polyketide synthase] + 2 H(+) + NADPH = CO2 + (14S)-14-methyl-7,9,13,15,19-pentahydroxyuncos-2,4,10-trienoyl-[SpnE polyketide synthase] + NADP(+) + CoA + H2O
Mass and charge balanced.
Compounds:
- malonyl-CoA (MNXM1106093; chebi:57384), C24H33N7O19P3S, charge -5, SMILES CC(C)(COP(=O)([O-])OP(=O)([O-])OC[C@H]1O[C@@H](N2C=NC3=C2N=CN=C3N)[C@H](O)[C@@H]1OP(=O)([O-])[O-])[C@@H](O)C(=O)NCCC(=O)NCCSC(=O)CC(=O)[O-]
- (12S)-12-methyl-5,7,11,13,17-pentahydroxynonadec-2,8-dienoyl-[SpnE polyketide synthase] (MNXM1562585; metacycM:12-Methyl-pentahydroxynonadec-2-8-dienoyl-SpnE), C34H59N3O14PS*2, charge -1, SMILES [*]N[C@@H](COP(=O)([O-])OCC(C)(C)[C@@H](O)C(=O)NCCC(=O)NCCSC(=O)/C=C/CC(O)CC(O)/C=C/CC(O)[C@@H](C)C(O)CCCC(O)CC)C([*])=O
- H(+) (MNXM1; mnx:PROTON), H, charge 1, SMILES [H+]
- NADPH (MNXM738702; chebi:57783), C21H26N7O17P3, charge -4, SMILES NC(=O)C1=CN([C@@H]2O[C@H](COP(=O)([O-])OP(=O)([O-])OC[C@H]3O[C@@H](N4C=NC5=C4N=CN=C5N)[C@H](OP(=O)([O-])[O-])[C@@H]3O)[C@@H](O)[C@H]2O)C=CC1
- CO2 (MNXM13; chebi:16526), CO2, charge 0, SMILES O=C=O
- (14S)-14-methyl-7,9,13,15,19-pentahydroxyuncos-2,4,10-trienoyl-[SpnE polyketide synthase] (MNXM1562586; metacycM:14-Methyl-pentahydroxyuncos-2-4-10-trienoyl-SpnE), C36H61N3O14PS*2, charge -1, SMILES [*]N[C@@H](COP(=O)([O-])OCC(C)(C)[C@@H](O)C(=O)NCCC(=O)NCCSC(=O)/C=C/C=C/CC(O)CC(O)/C=C/CC(O)[C@@H](C)C(O)CCCC(O)CC)C([*])=O
- NADP(+) (MNXM5; chebi:58349), C21H25N7O17P3, charge -3, SMILES NC(=O)C1=CC=C[N+]([C@@H]2O[C@H](COP(=O)([O-])OP(=O)([O-])OC[C@H]3O[C@@H](N4C=NC5=C4N=CN=C5N)[C@H](OP(=O)([O-])[O-])[C@@H]3O)[C@@H](O)[C@H]2O)=C1
- CoA (MNXM727276; chebi:57287), C21H32N7O16P3S, charge -4, SMILES CC(C)(COP(=O)([O-])OP(=O)([O-])OC[C@H]1O[C@@H](N2C=NC3=C2N=CN=C3N)[C@H](O)[C@@H]1OP(=O)([O-])[O-])[C@@H](O)C(=O)NCCC(=O)NCCS
- H2O (WATER; mnx:WATER), H2O, charge 0, SMILES [H]O[H]

The same reaction in each source database:
- MetaCyc RXN-23112: malonyl-CoA + (12S)-12-methyl-5,7,11,13,17-pentahydroxynonadec-2,8-dienoyl-[SpnE polyketide synthase] + NADPH + 2 H+ => (14S)-14-methyl-7,9,13,15,19-pentahydroxyuncos-2,4,10-trienoyl-[SpnE polyketide synthase] + coenzyme A + CO2 + H2O + NADP+
